Reaction: (R)-demethyl-4-deoxygadusol (MNXM1100551) + 3 H(+) (MNXM1) + phosphate (MNXM9) + H2O (WATER) = alpha-D-sedoheptulopyranose 7-phosphate (MNXM163731)
Mass and charge balanced.
Compounds:
- (R)-demethyl-4-deoxygadusol (MNXM1100551; chebi:132139), C7H9O5, charge -1, SMILES O=C1C[C@@](O)(CO)CC([O-])=C1O
- H(+) (MNXM1; mnx:PROTON), H, charge 1, SMILES [H+]
- phosphate (MNXM9; chebi:43474), HO4P, charge -2, SMILES [H]OP(=O)([O-])[O-]
- H2O (WATER; mnx:WATER), H2O, charge 0, SMILES [H]O[H]
- alpha-D-sedoheptulopyranose 7-phosphate (MNXM163731; chebi:133983), C7H15O10P, charge 0, SMILES O=P(O)(O)OC[C@H]1O[C@@](O)(CO)[C@@H](O)[C@H](O)[C@@H]1O

The same reaction in each source database:
- MetaCyc: alpha-D-sedoheptulopyranose 7-phosphate => (R)-demethyl-4-deoxygadusol + phosphate + H2O
- ModelSEED: alpha-D-sedoheptulopyranose 7-phosphate = H2O + Phosphate + H+ + (5R)-2,3,5-trihydroxy-5-(hydroxymethyl)cyclohex-2-en-1-one

Names: demethyl-4-deoxygadusol synthase
EC numbers: 4.2.3.154 (demethyl-4-deoxygadusol synthase)
Source identifiers: MetaCyc RXN-17372, ModelSEED rxn42343
MetaNetX MNXR140668
